Escherichia NleF to non-canonical inflammasome signaling pathway
KEGG network element N00935, Homo sapiens
Type: Pathogen

Definition
NleF -| CASP4

Steps
1) NleF (nleF) inhibits CASP4.

Perturbants
  K23658 (NleF)  nleF; T3SS secreted effector NleF

Genes
  CASP4; caspase 4 (GeneID 837)

Network maps
  NLR signaling (nt06521)
  Pathogenic Escherichia coli (nt06180)

Pathways
  Pathogenic Escherichia coli infection (hsa05130)

Diseases
  Enterohemorrhagic Escherichia coli (EHEC) infection (H00277)
  Enteropathogenic Escherichia coli (EPEC) infection (H00278)

References
  Song T et al. A Type III Effector NleF from EHEC Inhibits Epithelial Inflammatory Cell Death by Targeting Caspase-4. Biomed Res Int 2017:4101745 (2017) doi:10.1155/2017/4101745
  Pallett MA et al. Bacterial virulence factor inhibits caspase-4/11 activation in intestinal epithelial cells. Mucosal Immunol 10:602-612 (2017) doi:10.1038/mi.2016.77
